Category: TM9SF;Unknown_function
Organism: Homo sapiens
Source: Almen2009, classes

Members (3):
TM9SF2, TM9SF3, TM9SF4